(25R)-3alpha,7alpha-dihydroxy-5beta-cholestan-26-oate (Homo sapiens): relations recorded in HumanCyc
Pathway Commons derived these pairs by rule from the database's reactions. Any PMIDs belong to those reactions, and may not test the pair.

(25R)-3alpha,7alpha-dihydroxy-5beta-cholestan-26-oate is used to produce (25R)-3alpha,7alpha-dihydroxy-5beta-cholestan-26-oyl-CoA(4-); adenosine 5'-monophosphate(2-).
(25R)-3alpha,7alpha-dihydroxy-5beta-cholestan-26-oate reacts with coenzyme A(4-).